DAZL (Homo sapiens): relations recorded in Comparative Toxicogenomics Database
This database curates links between chemicals and genes. Its gene-to-gene pairs are inferred by rule, often only because both genes are linked to the same chemical, so the cited papers may not show a direct effect.

DAZL has its expression controlled by AHR [PMID 20562217]; NOG [PMID 27188386].
DAZL is affected by 3,3',5,5'-tetrabromobisphenol A [PMID 33476716]; 4,4'-sulfonyldiphenol [PMID 31601247]; 5-aza-2'-deoxycytidine [PMID 19194470, 21856257]; 7,12-dimethyltetraphene [PMID 20562217]; Arsenic [PMID 25304211]; Lactic Acid [PMID 30851411]; all-trans-retinoic acid [PMID 21934132]; alpha-naphthoflavone [PMID 20562217]; belinostat [PMID 26272509, 27188386]; benzo[a]pyrene [PMID 27901495]; bisphenol A [PMID 22699882, 33476716, 35667523]; bisphenol F [PMID 33476716]; carbamazepine [PMID 25979313]; dorsomorphin [PMID 27188386]; entinostat [PMID 26272509, 27188386]; fonofos [PMID 22847954]; methylmercury chloride [PMID 28001369]; panobinostat [PMID 26272509, 27188386]; paracetamol [PMID 17585979, 22230336]; parathion [PMID 22847954]; phenylmercury acetate [PMID 26272509, 27188386]; sodium arsenite [PMID 28589171]; terbufos [PMID 22847954]; trichostatin A [PMID 24935251]; valproic acid [PMID 24383497, 24935251, 25979313, 26272509, 27188386, 28001369].